RRN3P1 (Homo sapiens): relations recorded in Comparative Toxicogenomics Database

RRN3P1 is affected by Zinc deficiency [PMID 18356318]; aflatoxin B1 [PMID 27153756]; aristolochic acid A [PMID 33212167]; benzo[a]pyrene [PMID 22316170, 27901495]; cisplatin [PMID 27392435]; copper(II) sulfate [PMID 19549813]; fipronil [PMID 28991164]; lead(0) [PMID 19921347]; methyl methanesulfonate [PMID 23649840]; sodium arsenite [PMID 34032870].